Hyperglycinemia, Nonketotic, Type I
Organism: Homo sapiens
Source: DisGeNet, disease

Members (3):
- AMT, GCSH, GLDC